Angiotensin-Converting Enzyme Inhibitors
organism not stated, Comparative Toxicogenomics Database, MeSH D000806

Angiotensin-Converting Enzyme Inhibitors results in decreased cleavage of protein alternative form:
- AGT (PMID 9313622)

Angiotensin-Converting Enzyme Inhibitors results in decreased expression of protein alternative form:
- AGT (PMID 2115661)

Angiotensin-Converting Enzyme Inhibitors results in decreased metabolism of protein alternative form:
- AGT (PMID 6105291)

Angiotensin-Converting Enzyme Inhibitors results in increased expression of protein alternative form:
- AGT (PMID 2580169)

Angiotensin-Converting Enzyme Inhibitors results in decreased activity of protein alternative form:
- KNG1 (PMID 9313622)

Angiotensin-Converting Enzyme Inhibitors results in decreased degradation of protein:
- KNG1 (PMID 2115661)

Angiotensin-Converting Enzyme Inhibitors results in decreased degradation of protein alternative form:
- KNG1 (PMID 9605596)

Angiotensin-Converting Enzyme Inhibitors results in decreased degradation of protein modified form:
- KNG1 (PMID 12222553)
